Organism: Homo sapiens

Regulation collected from pathway and interaction resources:
RUBCNL (Protein associated with UVRAG as autophagy enhancer) activates [this complex] [SIGNOR; PMID 30704899]

Intercellular roles and location: intracellular

Target: VPS11+VPS16+VPS18+VPS33A+VPS39+VPS41
Identifier: complex of P49754_Q96AX1_Q96JC1_Q9H269_Q9H270_Q9P253